GMP biosynthesis in Streptococcus pyogenes serotype M12 (strain MGAS2096)

Class: Purine metabolism

Sub-pathway: GMP from XMP (L-Gln route)
Step 1 of 1: GMP synthase [glutamine-hydrolyzing], gene guaA (MGAS2096_Spy0978), UniProt Q1JBM8, EC 6.3.5.2
  XMP + L-glutamine + ATP + H2O = GMP + L-glutamate + AMP + diphosphate + 2 H(+) [RHEA:11680]
  Evidence for the pathway: by sequence model
